Organism: Bacillus subtilis 168
Source: SubtiWiki functional category

Genes and their functions:
- ahrC (BSU_24250): transcriptional regulator of arginine metabolic genes
   product: transcriptional regulator (ArgR family)
   reaction: transcriptional activator/ repressor of genes involved in arginine metabolism
   cofactors: L-arginine is the co-factor required for transcription repression/ activation [PMID 18007040]
   effectors: L-arginine is the co-factor required for transcription repression/ activation [PMID 18007040]
   localization: Cytoplasm
- rocA (BSU_37780): arginine, ornithine and citrulline utilization
   product: 3-hydroxy-1-pyrroline-5-carboxylate dehydrogenase
   EC: 1.5.1.12
   reaction: H2O + L-glutamate 5-semialdehyde + NAD+ => 2 H+ + L-glutamate + NADH (according to UniProt)
   modification: phosphorylation on (Thr-2 OR Thr-4 OR Tyr-5) [PMID 17218307]
- rocB (BSU_37770): citrulline utilization
   product: N-carbamoyl-L-ornithine hydrolase
   reaction: citrulline + H2O + 2 H+ => ornithine + carbamate (decays spontaneously to CO2 and NH4+) [PMID 37343703]
   cofactors: Mn2+ [PMID 37343703]
   kinetics: KM for citrulline: 7.35 mM [PMID 37343703]; vmax: 29.8 min-1 [PMID 37343703]
- rocC (BSU_37760): arginine, ornithine and citrulline uptake
   product: major transporter for arginine
   reaction: uptake of arginine [PMID 38483038]
   localization: cell membrane (according to UniProt)
- rocD (BSU_40340): arginine, ornithine and citrulline utilization
   product: ornithine transaminase
   EC: 2.6.1.13
   reaction: 2-oxocarboxylate + L-ornithine => L-α-amino acid + L-glutamate 5-semialdehyde (according to UniProt)
   cofactors: PLP (according to UniProt)
   localization: cytoplasm (according to UniProt)
- rocE (BSU_40330): arginine, ornithine and citrulline uptake
   product: amino acid permease
   localization: cell membrane (according to UniProt),  membrane associated [PMID 18763711]
- rocF (BSU_40320): arginine utilization
   product: arginase
   EC: 3.5.3.1
   reaction: H2O + L-arginine => L-ornithine + urea (according to UniProt)
   cofactors: Mn2+ [PMID 34160574]
   kinetics: Km for arginine: 4.6 mM [PMID 23625224]
   modification: phosphorylated on Ser-68 [PMID 20509597]
- rocG (BSU_37790): arginine utilization, controls the activity of gltC
   product: glutamate dehydrogenase
   EC: 1.4.1.2
   reaction: H2O + L-glutamate + NAD+ => 2-oxoglutarate + H+ + NADH + NH4+ (according to UniProt); controls the activity of the gltC transcription activator [PMID 17608797]
   cofactors: NAD+/NADH + H+
   kinetics: KM [glutamate] = 2.9 mM, KM [ammonium] = 18 mM [PMID 20630473]
- rocR (BSU_40350): transcriptional activator of arginine utilization operons
   product: transcriptional activator
   reaction: has ATPase activity: ATP + H2O => ADP + H+ + phosphate [PMID 37343703]; transcription activation at sigL-dependent promoters of rocABC, rocDEF, and rocG [PMID 37343703]
   cofactors: ornithine is required for ATPase activity and RocR-dependent transcription activation [PMID 37343703]
   effectors: ornithine is required for ATPase activity and RocR-dependent transcription activation [PMID 37343703]; ATP binding and hydrolysis are required for the formation of the transcriptionally active hexamers [PMID 37343703]
- sr1 (BSU_14629): control of arginine metabolism, glycolysis, and sporulation
   product: small regulatory RNA, regulatory peptide
   reaction: hybridizes to ahrC and kinA mRNA and inhibits ahrC and kinA translation [PMID 34478554, 17020585]; Interactions; ahrC mRNA-sr1 RNA [PMID 20444087]; kinA mRNA-sr1 RNA [PMID 34478554]; csrA-sr1 RNA to promote base pairing between the sr1 RNA and the ahrC mRNA and to control arginine metabolism [PMID 31043113]; The peptide

This is the category Utilization of arginine/ ornithine

Parent categories: Metabolism > Amino acid/ nitrogen metabolism > Utilization of amino acids
